SMAD4: innate immunity interactions
Curated in InnateDB. Organism: Homo sapiens.

- Complex of 3 interactors (physical association). anti tag coimmunoprecipitation, epithelial cell, embryonic kidney cell line, PMID 19419955
- Complex of 5 interactors (transcriptional regulation; VEGFA dna). electrophoretic mobility supershift assay, PMID 11486006
- FHL1 interacts with SMAD4 (physical association). anti tag coimmunoprecipitation, epithelial cell, embryonic kidney cell line, PMID 19139564; anti bait coimmunoprecipitation, hepatocyte, hepatoma cell line, PMID 19139564; affinity chromatography technology, PMID 19139564
- FHL1 physically interacts with SMAD4 (physical interaction). pull down, PMID 19139564
- FHL2 interacts with SMAD4 (physical association). anti tag coimmunoprecipitation, epithelial cell, embryonic kidney cell line, PMID 19139564; affinity chromatography technology, PMID 19139564
- FHL3 interacts with SMAD4 (physical association). anti tag coimmunoprecipitation, epithelial cell, embryonic kidney cell line, PMID 19139564; affinity chromatography technology, PMID 19139564
- GATA2 interacts with SMAD4 (physical association). coimmunoprecipitation, epithelial cell, embryonic kidney cell line, PMID 21988832; affinity chromatography technology, PMID 21988832
- GATA2 physically interacts with SMAD4 (physical interaction). two hybrid, PMID 20211142; pull down, PMID 20211142; two hybrid, PMID 21988832
- ISG15 interacts with SMAD4 (physical association). affinity chromatography technology, PMID 16009940; unspecified method, epithelial cell, cervical cancer cell line, PMID 16009940
- KLF5 interacts with SMAD4 (physical association). anti bait coimmunoprecipitation, keratinocyte, keratinocyte cell line, PMID 19419955; affinity chromatography technology, PMID 19419955
- NLK interacts with SMAD4 (physical association). pull down, epithelial cell, embryonic kidney cell line, PMID 21988832; coimmunoprecipitation, epithelial cell, embryonic kidney cell line, PMID 21988832; affinity chromatography technology, PMID 23602568
- NOTCH4 interacts with SMAD4 (physical association). anti tag coimmunoprecipitation, epithelial cell, kidney cell line, PMID 16007227; affinity chromatography technology, PMID 16007227
- SMAD2 interacts with SMAD4 (physical association). anti tag coimmunoprecipitation, kidney cell line, PMID 17591701; pull down, PMID 12732634; pull down, PMID 15817471; two hybrid, PMID 9288972; pull down, PMID 12419246; pull down, PMID 11274206; coimmunoprecipitation, PMID 9311995; x-ray crystallography, PMID 15350224; two hybrid, PMID 15231748; pull down, PMID 17591701; pull down, PMID 17283070; pull down, PMID 15350224; two hybrid, PMID 9111321; two hybrid, PMID 21988832; pull down, PMID 24157709; coimmunoprecipitation, PMID 15761153
- SMAD2 interacts with SMAD4 (physical association). two hybrid, PMID 15231748; anti bait coimmunoprecipitation, PMID 18511908; coimmunoprecipitation, mesangial cell, renal cortex, PMID 15613484; anti bait coimmunoprecipitation, epithelial cell, hepatoma cell, PMID 17272273; anti tag coimmunoprecipitation, keratinocyte, keratinocyte cell line, PMID 18729074; tandem affinity purification, keratinocyte, keratinocyte cell line, PMID 18729074; affinity chromatography technology, PMID 12808092; affinity chromatography technology, PMID 12167862; affinity chromatography technology, PMID 10531362; affinity chromatography technology, PMID 12794086; affinity chromatography technology, PMID 18783722; affinity chromatography technology, PMID 11102446; affinity chromatography technology, PMID 11114293; affinity chromatography technology, PMID 9892009; affinity chromatography technology, PMID 10781087; affinity chromatography technology, PMID 10199400; affinity chromatography technology, PMID 12419246; affinity chromatography technology, PMID 11264182; affinity chromatography technology, PMID 16751102; affinity chromatography technology, PMID 10878024; affinity chromatography technology, PMID 10085121; affinity chromatography technology, PMID 19135894; affinity chromatography technology, PMID 11027280; affinity chromatography technology, PMID 9311995; coimmunoprecipitation, PMID 12167862; affinity chromatography technology, PMID 19917253; affinity chromatography technology, PMID 12621041; affinity chromatography technology, PMID 15761153; affinity chromatography technology, PMID 18729074; affinity chromatography technology, PMID 15922743; affinity chromatography technology, PMID 16916642; affinity chromatography technology, PMID 21532621; affinity chromatography technology, PMID 15467747; affinity chromatography technology, PMID 15350224; affinity chromatography technology, PMID 12543979; proximity ligation assay, PMID 22442258; affinity chromatography technology, PMID 19139564; affinity chromatography technology, PMID 23788427
- SMAD3 physically interacts with SMAD4 (physical interaction). anti tag coimmunoprecipitation, kidney cell line, PMID 17591701; gst pull down, PMID 17591701; pull down, PMID 12732634; pull down, PMID 19135894; pull down, PMID 22045334; two hybrid, PMID 15231748; x-ray crystallography, PMID 15350224; coimmunoprecipitation, PMID 9311995; pull down, PMID 17591701; pull down, PMID 17283070; pull down, PMID 15467747; two hybrid, PMID 9111321; pull down, PMID 9111321; pull down, PMID 10092624; pull down, PMID 15350224; two hybrid, PMID 21988832; pull down, PMID 24157709; coimmunoprecipitation, PMID 15761153
- SMAD4 interacts with ACHE (physical association; ACHE dna). chromatin immunoprecipitation assay, epithelial cell, cervical cancer cell line, PMID 19468687; electrophoretic mobility supershift assay, epithelial cell, cervical cancer cell line, PMID 19468687
- SMAD4 interacts with BTRC (physical association). coimmunoprecipitation, epithelial cell, pancreatic ductal carcinoma cell, PMID 15855639; anti tag coimmunoprecipitation, epithelial cell, pancreatic ductal carcinoma cell, PMID 15855639; affinity chromatography technology, PMID 16865698; affinity chromatography technology, PMID 15855639; affinity chromatography technology, PMID 15314162; affinity chromatography technology, PMID 14988407
- SMAD4 interacts with CDKN1A (physical association; CDKN1A dna). chromatin immunoprecipitation assay, hepatocyte, hepatoma cell line, PMID 19139564
- SMAD4 interacts with CDKN2B (physical association; CDKN2B dna). chromatin immunoprecipitation assay, hepatocyte, hepatoma cell line, PMID 19419955
- SMAD4 interacts with COL1A1 (physical association; COL1A1 dna). electrophoretic mobility supershift assay, stellate cell, hepatic stellate cell line, PMID 19558215
- SMAD4 interacts with COL1A1 (transcriptional regulation; COL1A1 dna). chromatin immunoprecipitation assay, stellate cell, hepatic stellate cell line, PMID 19558215; nucleic acid uv cross-linking assay, stellate cell, hepatic stellate cell line, PMID 19558215
- SMAD4 interacts with ID1 (physical association; ID1 dna). chromatin immunoprecipitation assay, osteoblast, femur, PMID 20206131
- SMAD4 interacts with IRF3 (physical association). anti tag coimmunoprecipitation, fibroblast, kidney, PMID 14729983; affinity chromatography technology, PMID 14729983
- SMAD4 interacts with IRF7 (physical association; IRF7 dna). anti tag coimmunoprecipitation, fibroblast, kidney, PMID 14729983; affinity chromatography technology, PMID 14729983
- SMAD4 interacts with MYC (physical association). chromatin immunoprecipitation assay, hepatocyte, hepatoma cell line, PMID 19139564
- SMAD4 interacts with SERPINE1 (physical association; SERPINE1 dna). unspecified method, PMID 10092624; unspecified method, PMID 9765209; electrophoretic mobility supershift assay, hepatocyte, hepatoma cell line, PMID 9606191; electrophoretic mobility supershift assay, epithelial cell, embryonic kidney cell line, PMID 10092624; chromatin immunoprecipitation assay, hepatocyte, hepatoma cell line, PMID 19139564
- SMAD4 interacts with SERPINE1 (transcriptional regulation; SERPINE1 dna). electrophoretic mobility shift assay, PMID 10092624
- SMAD4 interacts with SKI (physical association). two hybrid, PMID 15231748; anti tag coimmunoprecipitation, epithelial cell, embryonic kidney cell line, PMID 12764135; tandem affinity purification, epithelial cell, cervical cancer cell line, PMID 19032343; anti tag coimmunoprecipitation, epithelial cell, cervical cancer cell line, PMID 19032343; anti bait coimmunoprecipitation, epithelial cell, cervical cancer cell line, PMID 19032343; affinity chromatography technology, PMID 19032343; affinity chromatography technology, PMID 12857746; affinity chromatography technology, PMID 14699069; affinity chromatography technology, PMID 20959473; affinity chromatography technology, PMID 10531062; affinity chromatography technology, PMID 15761153; affinity chromatography technology, PMID 14525983; affinity chromatography technology, PMID 12764135
- SMAD4 interacts with SKIL (physical association). two hybrid, PMID 15231748; anti tag coimmunoprecipitation, epithelial cell, embryonic kidney cell line, PMID 12764135; affinity chromatography technology, PMID 10531062; affinity chromatography technology, PMID 15761153; affinity chromatography technology, PMID 12764135; affinity chromatography technology, PMID 25059663
- SMAD4 interacts with SKOR2 (physical association). anti bait coimmunoprecipitation, head and neck squamous cell carcinoma cell line, PMID 19934318
- SMAD4 interacts with SMAD3 (physical association). two hybrid, PMID 15231748; anti tag coimmunoprecipitation, epithelial cell, embryonic kidney cell line, PMID 10092624; anti tag coimmunoprecipitation, keratinocyte, keratinocyte cell line, PMID 18729074; tandem affinity purification, keratinocyte, keratinocyte cell line, PMID 18729074; affinity chromatography technology, PMID 12167862; affinity chromatography technology, PMID 20142324; affinity chromatography technology, PMID 10531362; affinity chromatography technology, PMID 12794086; affinity chromatography technology, PMID 15084259; affinity chromatography technology, PMID 9892009; affinity chromatography technology, PMID 11114293; affinity chromatography technology, PMID 20564330; affinity chromatography technology, PMID 12419246; affinity chromatography technology, PMID 10878024; affinity chromatography technology, PMID 10995777; affinity chromatography technology, PMID 12917407; affinity chromatography technology, PMID 19135894; affinity chromatography technology, PMID 9311995; affinity chromatography technology, PMID 19768112; affinity chromatography technology, PMID 19917253; affinity chromatography technology, PMID 15761153; affinity chromatography technology, PMID 15922743; affinity chromatography technology, PMID 18729074; affinity chromatography technology, PMID 21532621; affinity chromatography technology, PMID 22310290; affinity chromatography technology, PMID 15350224; affinity chromatography technology, PMID 12543979; affinity chromatography technology, PMID 10092624; pull down, PMID 22045334; anti tag coimmunoprecipitation, PMID 22045334; proximity ligation assay, PMID 22442258; affinity chromatography technology, PMID 19139564; affinity chromatography technology, PMID 23788427; affinity chromatography technology, PMID 24382352
- SMAD4 interacts with TTK (physical association). tandem affinity purification, epithelial cell, colorectal adenocarcinoma cell line, PMID 17452325
- SMAD4 interacts with UBE2I (physical association). two hybrid, PMID 15231748; coimmunoprecipitation, epithelial cell, embryonic kidney cell line, PMID 21988832; affinity chromatography technology, PMID 21988832
- SMAD4 interacts with VEGFA (physical association; VEGFA dna). electrophoretic mobility shift assay, PMID 11486006; chromatin immunoprecipitation assay, pulmonary artery smooth muscle cell line, PMID 18952601
- SMAD4 interacts with WWP1 (physical association). anti tag coimmunoprecipitation, kidney cell line, PMID 15946939; affinity chromatography technology, PMID 15359284
- SMAD4 interacts with ZFYVE16 (physical association). anti tag coimmunoprecipitation, epithelial cell, embryonic kidney cell line, PMID 17272273
- SMAD4 interacts with ZFYVE9 (physical association). coimmunoprecipitation, mesangial cell, renal cortex, PMID 15613484
- SMAD4 physically associates with SMAD4 (physical association). pull down, epithelial cell, embryonic kidney cell line, PMID 14647410; anti tag coimmunoprecipitation, epithelial cell, embryonic kidney cell line, PMID 10092624; affinity chromatography technology, PMID 10092624
- SMAD4 physically associates with SMAD4 (physical association; SMAD4 as self, SMAD4 as self). pull down, epithelial cell, embryonic kidney cell line, PMID 14647410; anti tag coimmunoprecipitation, epithelial cell, embryonic kidney cell line, PMID 10092624; affinity chromatography technology, PMID 10092624
- SMAD4 physically interacts with ATF2 (physical interaction). gst pull down, PMID 10085140; anti tag coimmunoprecipitation, kidney cell line, PMID 10085140; two hybrid, PMID 10085140; pull down, PMID 10085140
- SMAD4 physically interacts with FHL2 (physical interaction). pull down, PMID 19139564
- SMAD4 physically interacts with FHL3 (physical interaction). pull down, PMID 19139564
- SMAD4 physically interacts with ITGB7 (physical interaction). pull down, PMID 12606711
- SMAD4 physically interacts with KLF5 (physical interaction). pull down, PMID 19419955
- SMAD4 physically interacts with SQSTM1 (physical interaction). luminescence based mammalian interactome mapping, kidney cell line, PMID 15761153; coimmunoprecipitation, PMID 15761153
- SMAD7 interacts with SMAD4 (physical association; SMAD7 dna). unspecified method, PMID 15579469; chromatin immunoprecipitation assay, epithelial cell, cervical cancer cell line, PMID 19032343